MNXR126693: reaction in the MetaNetX namespace

Reaction: vitamin D2 = ergosterol
Mass and charge balanced.
Compounds:
- vitamin D2 (MNXM730751; chebi:28934), C28H44O, charge 0, SMILES C=C1CC[C@H](O)C/C1=C/C=C1\CCC[C@]2(C)[C@@H]([C@H](C)/C=C/[C@H](C)C(C)C)CC[C@@H]12
- ergosterol (MNXM741449; chebi:16933), C28H44O, charge 0, SMILES CC(C)[C@@H](C)/C=C/[C@@H](C)[C@H]1CC[C@H]2C3=CC=C4C[C@@H](O)CC[C@]4(C)[C@H]3CC[C@]12C

The same reaction in each source database:
- Rhea 33827: ergosterol = vitamin D2
- ModelSEED rxn02613: Ergosterol = Vitamin D2
